# HIV protein Tat
KEGG ortholog K19258
Symbol: tat

## Pathways
- Viral genome structure (map03230)
- Viral life cycle - HIV-1 (map03250)
- Virion - Human immunodeficiency virus (map03260)
- Human immunodeficiency virus 1 infection (map05170)

## Networks
- Human immunodeficiency virus 1 (HIV-1) (nt06161)
- TNF signaling (nt06516)
- TLR signaling (nt06517)
- Apoptosis (nt06524)
- HIV Tat to TLR2/4-NFKB signaling pathway (N00436)
- HIV Vpr/Nef/Tat to TNF-NFKB signaling pathway (N00443)
- HIV Tat/Nef to TNF-p38 signaling pathway (N00445)
- HIV Vpr/Tat to TNF-JNK signaling pathway (N00447)
- HIV Tat/Nef to crosstalk between extrinsic and intrinsic apoptotic pathways (N00448)
- HIV Tat/Nef to crosstalk between extrinsic and intrinsic apoptotic pathways (N00449)
- HIV Tat to intrinsic apoptotic pathway (N00450)
- HIV Tat to intrinsic apoptotic pathway (N00451)

## Functional classification
- KEGG Orthology (KO) > Brite Hierarchies > Protein families: signaling and cellular processes > Glycosaminoglycan binding proteins
- KEGG Orthology (KO) > Brite Hierarchies > Viral protein families > Viral proteins
- Glycosaminoglycan binding proteins > Heparan sulfate / Heparin > Microbial pathogens
- Viral proteins > ssRNA-RT viruses > Human immunodeficiency virus

## References
- Sodroski J et al. Location of the trans-activating region on the genome of human T-cell lymphotropic virus type III. Science 229:74-7 (1985) PMID:2990041
- Romani B et al. Functions of Tat: the versatile protein of human immunodeficiency virus type 1. J Gen Virol 91:1-12 (2010) doi:10.1099/vir.0.016303-0
